Organism: Homo sapiens

Regulation collected from pathway and interaction resources:
Signalling regulators without a cited paper, each acts on [this gene product]: TRIM24 [PhosphoPoint]
MTA3 (Metastasis-associated protein MTA3) induces transcription of [this gene product] [IntAct; PMID 26028330]

Intercellular roles and location: intracellular

Target: POLR1F
Identifier: Q3B726
Protein name: DNA-directed RNA polymerase I subunit RPA43